7-hydroxyflavanone
organism not stated, Comparative Toxicogenomics Database, MeSH C059353

7-hydroxyflavanone analog results in decreased activity of protein:
- AKR1C1, AKR1C2, AKR1C3 (PMID 37666442)
